Operon: malI
Organism: Escherichia coli K-12 MG1655
Source: RegulonDB 14.5
Location: 1698152-1699180, reverse strand
Promoter sequences: the transcription start is the capital letter

Genes in order:
1. malI (b1620): DNA-binding transcriptional repressor MalI

Transcription units:
- malI, from promoter malIp (sigma70), start -48 from malI, sequence aaattttagtgaggcataaatcacattacgcaacgataatagcgggtataagataaataaAaggtaaaacgttttatctgt; activated by CRP-cyclic-AMP; repressed by CRP-cyclic-AMP, MalI; ends at a mapped terminator. Weak evidence, PMID 2670898.
